Hereditary Hemochromatosis in the Post HFE Era
Hereditary Hemochromatosis in the Post HFE Era. John K. Olynyk, et al. Hepatology. ;48(3):991-1001. PMC2548289, F1

A) Under normal conditions, plasma transferrin saturation regulates the expression of liver hepcidin via a HFE, TFR2 and BMP-HJV signaling pathway which in turn, is secreted into the blood, binding to FPN in the intestine and macrophages inducing FPN internalization and degradation, limiting intestinal Fe absorption and Fe recycling by macrophages to maintain plasma transferrin saturation. B) In HH, mutations in HFE, HJV and TFR2 impair hepcidin synthesis, increasing FPN levels and Fe release from intestinal cells and macrophages, elevating plasma transferrin saturation and deposition of iron in the liver and other tissues.

Candidate Homo sapiens genes, from OCR of the figure and alias matching: HFE, TFR2, HJV
Candidate Mus musculus genes, from OCR of the figure and alias matching: Hfe, Tfr2, Hjv
